Serine Proteinase Inhibitors
Macaca fascicularis, Comparative Toxicogenomics Database, MeSH D015842

Serine Proteinase Inhibitors results in decreased activity of protein:
- FAP (PMID 26797127)

Serine Proteinase Inhibitors results in decreased cleavage of protein:
- FGF21 (PMID 26797127)
